AT3G11210, GDSL esterase/lipase (Arabidopsis thaliana)

Lipid-related gene in the LIPID MAPS Proteome Database (LMP010336). Gene ID 820291. UniProt Q9SRM5.

Alternate names: GDSL esterase/lipase
EC Number: 3.1.1.-
Similarity: Belongs to the 'GDSL' lipolytic enzyme family. {ECO:0000305}.
Subcellular Location: Secreted {ECO:0000305}.
Tissue Specificity: Specifically expressed in anthers (stages 8- 12). {ECO:0000269 PubMed:16055634}.
GO function: hydrolase activity, acting on ester bonds (IEA)
GO process: lipid catabolic process (IEA)
GO component: apoplast (IDA)
Domains: Lipase, GDSL